N-acetyllactosaminide beta-1,6-N-acetylglucosaminyl-transferase, isoform C (gene GCNT2, UniProt Q8NFS9, HMDBP11752, locus 6p24.2); also called N-acetylglucosaminyltransferase, I-branching enzyme, IGNT

Organism: Homo sapiens
EC: 2.4.1.150
Specific function: Branching enzyme that converts linear into branched poly-N-acetyllactosaminoglycans. Introduces the blood group I antigen during embryonic development. It is closely associated with the development and maturation of erythroid cells. The expression of the blood group I antigen in erythrocytes is determined by isoform C.

Reactions:
Uridine diphosphate-N-acetylglucosamine + beta-D-galactosyl-1,4-N-acetyl-D-glucosaminyl-R = Uridine 5'-diphosphate + N-acetyl-beta-D-glucosaminyl-1,6-beta-D-galactosyl-1,4-N-acetyl-D-glucosaminyl-R (experimental data)
UDP-N-acetyl-D-glucosamine + nLc6Cer = UDP+ (experimental data; R06189)

Pathways:
Glycosphingolipid biosynthesis - lacto and neolacto series (map00601); protein glycosylation

Associated metabolites:
Uridine diphosphate-N-acetylglucosamine; Uridine 5'-diphosphate

Gene Ontology:
Biological process: protein glycosylation
Cellular component: integral to membrane; Golgi membrane
Molecular function: N-acetyllactosaminide beta-1,6-N-acetylglucosaminyltransferase activity